A compound

[Properties]
* Formula: C6H10O4
* Exact mass: 146.0579
* Mol weight: 146.14

[Reactions]
* 2-Oxobutanoate + 2-(alpha-Hydroxyethyl)thiamine diphosphate <=> this compound + Thiamin diphosphate (R04673, EC 2.2.1.6)
* this compound <=> (R)-3-Hydroxy-3-methyl-2-oxopentanoate (R05069, EC 1.1.1.86, 5.4.99.3)
* Pyruvate + 2-Oxobutanoate <=> this compound + CO2 (R08648, EC 2.2.1.6)

[Pathways]
* Valine, leucine and isoleucine biosynthesis (map00290)
* Metabolic pathways (map01100)
* Biosynthesis of secondary metabolites (map01110)
* 2-Oxocarboxylic acid metabolism (map01210)
* Biosynthesis of amino acids (map01230)

[Modules]
* Valine/isoleucine biosynthesis, pyruvate => valine / 2-oxobutanoate => isoleucine (M00019)
* Isoleucine biosynthesis, threonine => 2-oxobutanoate => isoleucine (M00570)

[Classification]
* Lipids > FA  Fatty acyls > FA01 Fatty Acids and Conjugates > FA0105 Hydroxy fatty acids

This compound is (S)-2-Aceto-2-hydroxybutanoate.
KEGG compound C06006
Also called: (S)-2-Hydroxy-2-ethyl-3-oxobutanoate; (2S)-2-Ethyl-2-hydroxy-3-oxobutanoic acid

[Cross-references]
* PubChem: 8279
* ChEBI: 27681 49256
* LIPIDMAPS: LMFA01050383
* J-GLOBAL: J372.593F
